Mode of action of sulfonamides on Tetrahydrofolate synthesis pathway
Sulfonamide derivatives as Mycobacterium tuberculosis inhibitors: in silico approach. Sayantan Pradhan, et al. In Silico Pharmacol. 2018;6(1):4. PMC6314710, F1

Automatic matches of the figure's words to Homo sapiens gene names (unchecked): DHPS, DHFR
